MNXR174825: ATP phosphohydrolase (disaccharide-importing)

Reaction: H(+) [side 1] + 2-O-(4-deoxy-beta-L-threo-hex-4-enopyranuronosyl)-alpha-L-rhamnose [side 1] + ADP [side 1] + phosphate [side 1] = 2-O-(4-deoxy-beta-L-threo-hex-4-enopyranuronosyl)-alpha-L-rhamnose [side 2] + ATP [side 1] + H2O [side 1]
Mass and charge balanced. Transport between compartments.
Compounds:
- H(+) (MNXM1; mnx:PROTON), H, charge 1, SMILES [H+]
- 2-O-(4-deoxy-beta-L-threo-hex-4-enopyranuronosyl)-alpha-L-rhamnose (MNXM3469; chebi:62478), C12H17O10, charge -1, SMILES C[C@@H]1O[C@@H](O)[C@H](O[C@H]2OC(C(=O)[O-])=C[C@H](O)[C@H]2O)[C@H](O)[C@H]1O
- ADP (MNXM40333; chebi:456216), C10H12N5O10P2, charge -3, SMILES NC1=NC=NC2=C1N=CN2[C@@H]1O[C@H](COP(=O)([O-])OP(=O)([O-])[O-])[C@@H](O)[C@H]1O
- phosphate (MNXM9; chebi:43474), HO4P, charge -2, SMILES [H]OP(=O)([O-])[O-]
- ATP (MNXM3; chebi:30616), C10H12N5O13P3, charge -4, SMILES NC1=NC=NC2=C1N=CN2[C@@H]1O[C@H](COP(=O)([O-])OP(=O)([O-])OP(=O)([O-])[O-])[C@@H](O)[C@H]1O
- H2O (WATER; mnx:WATER), H2O, charge 0, SMILES [H]O[H]
EC numbers: 3.6.3.18 (Transferred entry: 7.5.2.2)

The same reaction in each source database:
- ModelSEED rxn18505 (ATP phosphohydrolase (disaccharide-importing); 3.6.3.18-RXN.ce.metaexp.CPD-13121_CPD-13121; oligosaccharide-transporting ATPase): H2O [inside] + ATP [inside] + 2-O-(4-deoxy-beta-L-threo-hex-4-enopyranuronosyl)-alpha-L-rhamnopyranose [outside] = ADP [inside] + Phosphate [inside] + H+ [inside] + 2-O-(4-deoxy-beta-L-threo-hex-4-enopyranuronosyl)-alpha-L-rhamnopyranose [inside]
